2-methylcitric acid
Oryzias latipes, Comparative Toxicogenomics Database, MeSH C031605

Effects on cell and tissue processes:
- [bisphenol A affects tricarboxylic acid metabolic process] which results in increased abundance of 2-methylcitric acid, in Ovary (PMID 37581432)
